FOXO3 (forkhead box O3) (part 2 of 2)
Homo sapiens, CollecTRI2

Regulator class: DNA-binding transcription factor
Content: signed links from curated resources and from text mining of abstracts (ExTRI2); counts in brackets are statements of an increase or a decrease

Activated targets, continued:
- TSC22D3: ExTRI2, SIGNOR, NTNU Curated (12 up, 0 down); PMID 15705665, 15031210, 32030813, 20018851
- TSPAN7: TFactS; PMID 19896444
- TXN: ExTRI2, NTNU Curated (13 up, 0 down); PMID 19592618, 20398632, 26327408, 36553634
- TXN2: ExTRI2; PMID 37486753, 29622768, 25162939
- TXNIP: ExTRI2, HTRI, TRRUST, GEREDB, DoRothEA_A (7 up, 0 down); PMID 18226221, 20656682, 19690465, 34843004, 37547922
- UBC: ExTRI2; PMID 20371624
- UBR2: ExTRI2; PMID 25539728
- UCP1: ExTRI2; PMID 30577593
- ULK1: ExTRI2 (3 up, 0 down); PMID 28330873, 7209341, 28705935, 36270475
- USP44: ExTRI2; PMID 32445925
- VEGFC: ExTRI2; PMID 27769056
- YWHAZ: ExTRI2 (2 up, 0 down); PMID 26885274
- ZDHHC3: ExTRI2; PMID 29222408

Repressed targets (209):
- ACAN: ExTRI2 (1 up, 1 down); PMID 19751111, 34891040
- ACTA1 (actin alpha 1, skeletal muscle): ExTRI2 (0 up, 2 down); PMID 34610220, 30091834
- ALDOA: ExTRI2; PMID 38132097
- APP: ExTRI2, GEREDB (1 up, 3 down); PMID 19076455, 34247441, 27079728
- ASCL1: ExTRI2; PMID 37019270
- ASL: ExTRI2; PMID 38049565
- ASPM: TFactS; PMID 19896444
- ASS1: ExTRI2; PMID 38049565
- BCL2L1: ExTRI2 (1 up, 3 down); PMID 33412391, 28969041, 16861905, 23625515
- BGLAP: ExTRI2 (1 up, 1 down); PMID 34157903, 31193232
- BIK (BCL2 interacting killer): ExTRI2; PMID 33613771
- BIRC5: ExTRI2, TRRUST, GEREDB, NTNU Curated (1 up, 4 down); PMID 22056878, 19211844, 18426407, 19470765
- BMP15: ExTRI2, GEREDB (0 up, 2 down); PMID 17164425
- BRCA2: ExTRI2; PMID 29789556
- BTG1: ExTRI2, HTRI, TFactS, GEREDB (3 up, 1 down); PMID 18226221, 14734530, 17353275, 25843800, 29695725
- CASP1: ExTRI2, GEREDB; PMID 20211690, 35997271
- CASP9: ExTRI2, GEREDB (1 up, 1 down); PMID 19807657, 32198125
- CCL2: ExTRI2 (0 up, 2 down); PMID 33146789, 23611379
- CCL22 (C-C motif chemokine ligand 22): ExTRI2 (1 up, 1 down); PMID 37356933
- CCN1: NTNU Curated (1 up, 3 down); PMID 17234971
- CCNB1: ExTRI2 (1 up, 1 down); PMID 34771123, 19276163
- CCND1: ExTRI2, TFactS, NTNU Curated, DoRothEA_A (9 up, 18 down); PMID 12391153, 21294163, 30064475, 31243265, 25871400, 21109483, 24990963, 34515328 and 14 more
- CCND2: ExTRI2, TRRUST, TFactS, NTNU Curated, DoRothEA_A (1 up, 6 down); PMID 15509806, 12391153, 14962911
- CCNE1: ExTRI2; PMID 25564423
- CD274: ExTRI2 (1 up, 4 down); PMID 34887262, 35411241, 30871066, 34589270
- CD69: ExTRI2; PMID 29136142
- CDC25B: ExTRI2 (1 up, 1 down); PMID 19276163, 23064420
- CDH2 (cadherin 2): ExTRI2; PMID 31551254
- CDH5: ExTRI2; PMID 25044111
- CDK2: ExTRI2 (0 up, 3 down); PMID 25093499, 28585698
- CDK4: ExTRI2 (2 up, 2 down); PMID 29856982, 36315912, 36700826, 28585698
- CDKN1C: ExTRI2, GEREDB (2 up, 1 down); PMID 18312651, 24580070
- CDKN2A: ExTRI2 (0 up, 4 down); PMID 31264342, 23770741, 32223380, 33156570
- CDT1: ExTRI2 (1 up, 2 down); PMID 33655712, 22451935
- CFH: ExTRI2, NTNU Curated (1 up, 2 down); PMID 17558024
- CHCHD4: ExTRI2; PMID 27687729
- CHD1L: ExTRI2 (0 up, 2 down); PMID 35001835
- CLCF1: ExTRI2 (0 up, 2 down); PMID 35530960
- CLDN5: ExTRI2 (0 up, 2 down); PMID 25044111, 32916895
- CLU: ExTRI2; PMID 23625515
- CNN3: ExTRI2 (0 up, 2 down); PMID 36660952
- COL13A1: TFactS; PMID 16100571
- CORO1A: ExTRI2; PMID 24580070
- CREB1: ExTRI2 (0 up, 2 down); PMID 31530804
- CSRP1: ExTRI2 (0 up, 2 down); PMID 30661960, 30849363
- CTLA4: ExTRI2; PMID 32203908
- CTNNB1: ExTRI2 (2 up, 6 down); PMID 25578861, 34515328, 36607643, 26915315, 35795985, 31922245, 28260024, 33169799
- CXCL10: ExTRI2 (1 up, 2 down); PMID 33118080, 26891076, 30679758
- CXCL11: ExTRI2; PMID 30679758
- CXCL8: ExTRI2, TFactS (3 up, 10 down); PMID 16100571, 19636295, 18678662, 26481742, 33146789, 29411515, 24583476, 36526098 and 3 more
- CXCL9 (C-X-C motif chemokine ligand 9): ExTRI2; PMID 30679758
- CXCR2: ExTRI2; PMID 35323693
- DDB1 (damage specific DNA binding protein 1): ExTRI2; PMID 18524825
- DNAJC28: ExTRI2; PMID 35323693
- DNMT1: ExTRI2 (0 up, 2 down); PMID 18616936, 25949795
- DNMT3B: ExTRI2 (1 up, 8 down); PMID 25122426, 34247447, 36653180
- DOK5: ExTRI2, GEREDB (0 up, 4 down); PMID 19800350
- DRD2: ExTRI2; PMID 27283899
- EGFL7: ExTRI2; PMID 30953521
- EGR1 (early growth response 1): ExTRI2, GEREDB (2 up, 1 down); PMID 20862322, 31530804
- ELK3: TFactS; PMID 16100571
- EPS8: ExTRI2 (0 up, 2 down); PMID 30738830
- EREG: ExTRI2; PMID 19933843
- ETS1: ExTRI2 (1 up, 1 down); PMID 35757763, 36445360
- ETS2: ExTRI2; PMID 33156570
- EXOSC8: ExTRI2; PMID 25115889
- FDX1: ExTRI2 (0 up, 2 down); PMID 37698353
- FGL1: ExTRI2 (0 up, 2 down); PMID 34957095
- FHIT: ExTRI2 (1 up, 1 down); PMID 21743838
- FKBP3: ExTRI2; PMID 37987202
- FN1: ExTRI2 (0 up, 2 down); PMID 31874933
- FOXM1 (forkhead box M1): ExTRI2, TRRUST, GEREDB (0 up, 22 down); PMID 19276163, 17452451, 23064420, 23761826, 25418858, 23706767, 23152492, 34987330 and 10 more
- FSD1: ExTRI2 (1 up, 1 down); PMID 22362515, 19933931
- G6PD: ExTRI2; PMID 38132097
- GATA4: ExTRI2; PMID 18641278
- GJA1: ExTRI2, GEREDB (0 up, 2 down); PMID 17164425
- GJA4: ExTRI2, GEREDB (0 up, 2 down); PMID 17164425
- GLIS2: ExTRI2; PMID 21690554
- GLS: ExTRI2; PMID 34588632
- GLS2: ExTRI2; PMID 34588632
- GNRH1: ExTRI2 (0 up, 3 down); PMID 32658125, 35770474
- GPX4: ExTRI2; PMID 37802374, 36380623
- GUCY1A1: ExTRI2; PMID 35089807
- GUCY1B1: ExTRI2; PMID 35089807
- H2AX: ExTRI2; PMID 29340049
- HES6: ExTRI2; PMID 37019270
- HGF: ExTRI2 (1 up, 2 down); PMID 35288960
- HIF1A: ExTRI2, GEREDB (0 up, 12 down); PMID 18268343, 33298860, 26528854, 29497029
- HSPA4: ExTRI2; PMID 15784720
- ID1: ExTRI2, TFactS, DoRothEA_A (0 up, 6 down); PMID 16100571, 17132628, 20565867, 19415678
- IFI27: ExTRI2, HTRI (1 up, 1 down); PMID 17522055, 31393045, 21752881, 19304953
- IFNB1: ExTRI2, NTNU Curated (1 up, 1 down); PMID 22531926, 31796819
- IFNG: ExTRI2 (1 up, 1 down); PMID 25564423, 29136142
- IGF1: ExTRI2; PMID 23152492, 27329260
- IGF2: ExTRI2; PMID 33976188
- IKBKE: ExTRI2; PMID 32004866
- IL13: ExTRI2; PMID 28455433
- IL17A: ExTRI2; PMID 24270422
- IL18: ExTRI2 (0 up, 3 down); PMID 35997271, 32058213
- IL1B: ExTRI2 (0 up, 5 down); PMID 35997271, 35323693, 32058213, 34674361
- IL6: ExTRI2, GEREDB (6 up, 12 down); PMID 19363483, 24415757, 31002815, 33146789, 23262029, 36526098, 29991500, 28894133 and 7 more
- IRF7: ExTRI2, NTNU Curated (0 up, 2 down); PMID 22982991, 29792850
- IRS1: ExTRI2; PMID 33976188
- ITGA2: ExTRI2; PMID 30718226
- KCNJ8: ExTRI2, GEREDB (1 up, 1 down); PMID 18202312, 25412775
- KCNMB1 (potassium calcium-activated channel subfamily M regulatory beta subunit 1): ExTRI2 (1 up, 1 down); PMID 20966391
- KEAP1: ExTRI2 (3 up, 3 down); PMID 31811910, 26857210, 36400161, 33575477, 34942528
- KITLG: TFactS; PMID 19896444
- KLF15: ExTRI2; PMID 33837090
- KLF5: ExTRI2; PMID 27283899
- LAMB1: ExTRI2; PMID 35323693
- LDHA: ExTRI2; PMID 38132097
- LDLR: ExTRI2; PMID 32398139
- LINC00926: ExTRI2 (1 up, 1 down); PMID 33940159
- LRP5: ExTRI2; PMID 33837090
- MAPK1: ExTRI2 (1 up, 1 down); PMID 18799725, 34532120
- MBP: ExTRI2; PMID 35220433, 29664021
- MCL1: ExTRI2 (0 up, 2 down); PMID 16861905, 22351686
- MIEF2: ExTRI2 (0 up, 2 down); PMID 28137654
- MIR221: ExTRI2; PMID 32629000
- MIR30D: ExTRI2; PMID 23416459
- MIR422A: ExTRI2 (0 up, 2 down); PMID 34555810
- MIR633: ExTRI2 (0 up, 2 down); PMID 30628514
- MIR874: ExTRI2; PMID 23828572
- MITF (melanocyte inducing transcription factor): ExTRI2; PMID 32140038
- MMP3: ExTRI2, GEREDB (3 up, 2 down); PMID 18063811, 31809475
- MTOR: ExTRI2 (1 up, 2 down); PMID 30502001, 27107699, 37588187
- MUL1: ExTRI2 (1 up, 1 down); PMID 29299162, 36531208, 29580989, 24389528, 32295051
- MYC: ExTRI2 (5 up, 6 down); PMID 25871400, 29527004, 27825133, 23630664, 25000517, 22139133, 21329875, 28295288 and 1 more
- MYOCD: ExTRI2, TRRUST, GEREDB, NTNU Curated (0 up, 5 down); PMID 18772130, 23554919, 36151473
- NCDN: ExTRI2 (0 up, 6 down); PMID 23086522
- NEUROG2: ExTRI2; PMID 37019270
- NFE2L2 (NFE2 like bZIP transcription factor 2): ExTRI2 (2 up, 3 down); PMID 33575477, 26857210, 37111290, 36400161
- NFE2L3: ExTRI2; PMID 35323693
- NFKBIA: ExTRI2 (1 up, 1 down); PMID 24583476, 26878986
- NLRP3: ExTRI2 (5 up, 3 down); PMID 34546972, 35978499, 35997271, 32058213, 29258239, 36226860
- NME1: ExTRI2 (0 up, 3 down); PMID 26816534
- NOS3: ExTRI2, TFactS, DoRothEA_A (0 up, 3 down); PMID 16100571, 23583951
- NOTCH1: ExTRI2, SIGNOR (0 up, 3 down); PMID 24749067, 37019270
- NOTCH3: ExTRI2, SIGNOR (0 up, 2 down); PMID 24749067
- NPHS1: ExTRI2 (0 up, 2 down); PMID 32786113
- NPHS2: ExTRI2 (0 up, 2 down); PMID 32786113
- NPW: ExTRI2 (0 up, 4 down); PMID 33061795
- NR4A1: ExTRI2 (0 up, 2 down); PMID 35750775
- OLR1: ExTRI2; PMID 35323693
- PCNA: ExTRI2 (0 up, 3 down); PMID 25093499, 36457592, 37044030
- PCSK9: ExTRI2 (0 up, 9 down); PMID 32913121, 23974119, 29862818, 32058941, 32398139, 29397939, 29548750, 27617748
- PDCD4: ExTRI2; PMID 24194922
- PIK3R1: ExTRI2; PMID 33215443
- PLAU: ExTRI2, TFactS, DoRothEA_A (1 up, 5 down); PMID 18239069
- PLIN2: ExTRI2; PMID 26657850
- PLK1 (polo like kinase 1): ExTRI2; PMID 23761826, 19276163, 26280018
- PLK3: ExTRI2; PMID 37134105
- POMC: ExTRI2 (0 up, 2 down); PMID 25510553, 29321171
- PPP3CA: ExTRI2, NTNU Curated (4 up, 12 down); PMID 17234971, 23611379, 33542676, 23239110, 21393426
- PRNP: ExTRI2, NTNU Curated (0 up, 6 down); PMID 23967259
- PRRX2: ExTRI2; PMID 25037225
- PTCH1: ExTRI2 (1 up, 1 down); PMID 33251198
- PVT1: ExTRI2; PMID 33393111
- PYCARD: ExTRI2; PMID 35997271
- RAD51: ExTRI2; PMID 29789556
- RASIP1: ExTRI2 (0 up, 3 down); PMID 36967521
- RING1: ExTRI2; PMID 33161026
- ROCK1: ExTRI2; PMID 19076455
- S100A8: ExTRI2; PMID 35323693
- S100A9: ExTRI2; PMID 35323693
- SELENOP: NTNU Curated (1 up, 1 down); PMID 24257750
- SEMA3F: TFactS; PMID 16100571
- SERPINH1: ExTRI2; PMID 35323693
- SGK1: ExTRI2 (1 up, 3 down); PMID 25724365, 23620592, 18487207, 27513844
- SIRT3: ExTRI2 (1 up, 1 down); PMID 33241954, 30502093, 37727684, 28912098, 36134579
- SKP2: ExTRI2, NTNU Curated (1 up, 9 down); PMID 22310285, 27309807, 35831273, 29749454, 29360760, 27487449
- SLC2A4: ExTRI2; PMID 33184264, 30502001
- SLC5A5: ExTRI2 (1 up, 1 down); PMID 25789747
- SLC7A11: ExTRI2; PMID 37267686
- SMN1: ExTRI2; PMID 38217790
- SNAI1: ExTRI2 (0 up, 3 down); PMID 24486593, 35008549, 34321624
- SOX4 (SRY-box transcription factor 4): ExTRI2; PMID 29760954
- SPRED2: ExTRI2 (1 up, 1 down); PMID 18799725
- SREBF2: ExTRI2 (1 up, 2 down); PMID 23881913, 37870273, 33083385
- STAR: ExTRI2 (0 up, 3 down); PMID 26446641
- STRA6: ExTRI2; PMID 35323693
- TAGLN: ExTRI2 (1 up, 1 down); PMID 25824462, 30036742
- TAL1: ExTRI2 (0 up, 2 down); PMID 23915976
- TBX21: ExTRI2; PMID 26787462
- TCF4: ExTRI2; PMID 36607643
- TERT: ExTRI2; PMID 37579952
- TFF1: ExTRI2, NTNU Curated (0 up, 2 down); PMID 19933843
- TIMP1: ExTRI2; PMID 18063811
- TNF: ExTRI2, GEREDB (2 up, 7 down); PMID 19363483, 29436581, 25961287, 26090946, 18032780, 26853468, 24035192, 23860688
- TP53: ExTRI2 (4 up, 6 down); PMID 24766860, 16757565, 37517685, 34771123, 24759152, 15741276, 27412469, 24814195 and 7 more
- TP73: ExTRI2 (1 up, 1 down); PMID 23494264
- TREM1 (triggering receptor expressed on myeloid cells 1): ExTRI2 (1 up, 2 down); PMID 35306429, 35323693
- TRIM22: ExTRI2 (0 up, 2 down); PMID 35117439
- TRIM3 (tripartite motif containing 3): ExTRI2 (1 up, 1 down); PMID 30980385
- TSC1: ExTRI2, SIGNOR (3 up, 1 down); PMID 20371605
- TUBB3: ExTRI2 (1 up, 1 down); PMID 29340049, 27284014
- TWIST1: ExTRI2, NTNU Curated (0 up, 4 down); PMID 21138866, 33882368
- TXNRD1: ExTRI2; PMID 33575477
- UCP2: ExTRI2; PMID 36933445
- USP22: ExTRI2 (0 up, 2 down); PMID 36695983
- VASP: TFactS; PMID 16100571
- VEGFA: ExTRI2, TRRUST, NTNU Curated (0 up, 14 down); PMID 21860419, 31087222, 30867566, 37573607, 30978209, 30477221
- VIM: ExTRI2; PMID 31551254
- VMP1: GOA; PMID 20371612
- VSIG10: ExTRI2; PMID 35323693
- WNT3A: ExTRI2; PMID 35795985
- YBX1: ExTRI2, NTNU Curated (0 up, 3 down); PMID 21138866
- ZEB1: ExTRI2 (1 up, 1 down); PMID 35915222, 25871400

Targets with no sign in the literature, given a positive sign by the database's default rules (89):
- VEGFB (vascular endothelial growth factor B): TRRUST; PMID 21860419
- PPM1B (protein phosphatase, Mg2+/Mn2+ dependent 1B): ExTRI2; PMID 33194024
- MAPK14 (mitogen-activated protein kinase 14): ExTRI2; PMID 27036874
- EXO1 (exonuclease 1): ExTRI2; PMID 23770741
- CPT1A (carnitine palmitoyltransferase 1A): ExTRI2; PMID 33184264
- IGHE (immunoglobulin heavy constant epsilon): ExTRI2; PMID 33884198
- MAPK8 (mitogen-activated protein kinase 8): ExTRI2; PMID 18032780
- G6PC1 (glucose-6-phosphatase catalytic subunit 1): TFactS, DoRothEA_A
- PYGL (glycogen phosphorylase L): ExTRI2; PMID 35439639
- CLOCK (clock circadian regulator): ExTRI2; PMID 24856209, 37686468
- MKI67 (marker of proliferation Ki-67): ExTRI2; PMID 37044030
- NLRP6 (NLR family pyrin domain containing 6): ExTRI2; PMID 30568504
- PMEPA1 (prostate transmembrane protein, androgen induced 1): ExTRI2; PMID 35302162
- ATF4 (activating transcription factor 4): ExTRI2; PMID 23770741
- ACSL4 (acyl-CoA synthetase long chain family member 4): ExTRI2; PMID 36923928
- MIR543 (microRNA 543): ExTRI2; PMID 34549306
- MMP1 (matrix metallopeptidase 1): TFactS; PMID 18239069
- WNT3 (Wnt family member 3): ExTRI2; PMID 35302162
- CCN4 (cellular communication network factor 4): ExTRI2; PMID 28770437
- CBL (Cbl proto-oncogene): ExTRI2; PMID 23770741
- GBP2 (guanylate binding protein 2): TFactS; PMID 18239069
- CARM1 (coactivator associated arginine methyltransferase 1): ExTRI2; PMID 14734530
- MIR433 (microRNA 433): ExTRI2; PMID 33382168
- ANG (angiogenin): NTNU Curated; PMID 16100571
- KLHL24 (kelch like family member 24): HTRI; PMID 18226221
- SPON2 (spondin 2): ExTRI2; PMID 25751394
- AURKB (aurora kinase B): ExTRI2; PMID 30978209
- SCG5 (secretogranin V): TFactS; PMID 18239069
- MRPL12 (mitochondrial ribosomal protein L12): ExTRI2; PMID 27825133
- COPS3 (COP9 signalosome subunit 3): ExTRI2; PMID 36451342
- KLF6 (KLF transcription factor 6): ExTRI2, HTRI; PMID 18226221, 36272155
- SMAD3 (SMAD family member 3): ExTRI2; PMID 37416778
- CRNDE (colorectal neoplasia differentially expressed): ExTRI2; PMID 37846530
- GCLC (glutamate-cysteine ligase catalytic subunit): ExTRI2; PMID 36650315
- GABARAP (GABA type A receptor-associated protein): ExTRI2; PMID 25323477, 7209341
- PRDX5 (peroxiredoxin 5): ExTRI2; PMID 29622768
- TSPO (translocator protein): ExTRI2; PMID 35558879
- MIR802 (microRNA 802): ExTRI2; PMID 35633990
- HMGCS2 (3-hydroxy-3-methylglutaryl-CoA synthase 2): ExTRI2, GEREDB, NTNU Curated; PMID 12027802
- CTH (cystathionine gamma-lyase): ExTRI2; PMID 32369448
- DEPDC1 (DEP domain containing 1): ExTRI2; PMID 35795985
- DAB2 (DAB adaptor protein 2): TFactS; PMID 18239069
- SESN1 (sestrin 1): ExTRI2; PMID 37199024
- IKZF2 (IKAROS family zinc finger 2): IntAct; PMID 20072126
- PKM (pyruvate kinase M1/2): ExTRI2; PMID 27825133
- PIK3IP1 (phosphoinositide-3-kinase interacting protein 1): ExTRI2, NTNU Curated; PMID 22935140
- MYH6 (myosin heavy chain 6): ExTRI2; PMID 33184264
- APEX1 (apurinic/apyrimidinic endodeoxyribonuclease 1): ExTRI2; PMID 17452451
- MSTN (myostatin): ExTRI2, IntAct; PMID 24035192, 34725961, 26066356
- FKBP5 (FKBP prolyl isomerase 5): ExTRI2; PMID 32760250
- ZBTB1 (zinc finger and BTB domain containing 1): HTRI; PMID 18226221
- HAND2 (heart and neural crest derivatives expressed 2): TFactS; PMID 18239069
- ELAVL2 (ELAV like RNA binding protein 2): ExTRI2; PMID 34490113
- CDR1-AS (CDR1 antisense RNA): ExTRI2; PMID 35339477
- MIR30A (microRNA 30a): ExTRI2; PMID 30770779
- RUNX3 (RUNX family transcription factor 3): ExTRI2; PMID 25948105
- PHLDA1 (pleckstrin homology like domain family A member 1): TFactS; PMID 18239069
- TRIB1 (tribbles pseudokinase 1): ExTRI2; PMID 37773170
- NQO1 (NAD(P)H quinone dehydrogenase 1): ExTRI2; PMID 36650315
- MIRLET7C (microRNA let-7c): ExTRI2; PMID 28398822
- APAF1 (apoptotic peptidase activating factor 1): ExTRI2; PMID 25234814
- LARS2 (leucyl-tRNA synthetase 2, mitochondrial): ExTRI2; PMID 27825133
- IL21 (interleukin 21): ExTRI2; PMID 32402289
- IL2RB (interleukin 2 receptor subunit beta): ExTRI2; PMID 35757763
- DUSP5 (dual specificity phosphatase 5): DoRothEA_A
- NR1H3 (nuclear receptor subfamily 1 group H member 3): ExTRI2; PMID 33224867
- ACO2 (aconitase 2): ExTRI2; PMID 27825133
- CYCS (cytochrome c, somatic): ExTRI2; PMID 33953705
- EIF2AK4 (eukaryotic translation initiation factor 2 alpha kinase 4): ExTRI2; PMID 32615282
- MIR1290 (microRNA 1290): ExTRI2; PMID 33722298
- PIK3C3 (phosphatidylinositol 3-kinase catalytic subunit type 3): ExTRI2; PMID 31316176
- ZNF385D (zinc finger protein 385D): TFactS; PMID 18239069
- IL2 (interleukin 2): GEREDB; PMID 15031210
- DGKA (diacylglycerol kinase alpha): ExTRI2; PMID 22890845
- GCC2 (GRIP and coiled-coil domain containing 2): TFactS; PMID 18239069
- MIR1225 (microRNA 1225): ExTRI2; PMID 36272155
- TGFBR2 (transforming growth factor beta receptor 2): ExTRI2, NTNU Curated; PMID 12011061, 32612392
- TSPAN9 (tetraspanin 9): TFactS; PMID 18239069
- NT5E (5'-nucleotidase ecto): IntAct; PMID 20072126
- ALPL (alkaline phosphatase, biomineralization associated): ExTRI2; PMID 37682013
- RBL1 (RB transcriptional corepressor like 1): ExTRI2; PMID 36950649
- JUN (Jun proto-oncogene, AP-1 transcription factor subunit): ExTRI2; PMID 29654491
- ZBTB16 (zinc finger and BTB domain containing 16): ExTRI2; PMID 24339862
- TNFRSF11B (TNF receptor superfamily member 11b): ExTRI2; PMID 37682013
- SLC2A1 (solute carrier family 2 member 1): ExTRI2, NTNU Curated; PMID 18268343, 29301589
- MFN2 (mitofusin 2): ExTRI2; PMID 36531208
- GNMT (glycine N-methyltransferase): ExTRI2; PMID 33510167
- DDIT3 (DNA damage inducible transcript 3): HTRI; PMID 18226221
- MIR95 (microRNA 95): ExTRI2; PMID 32612392
